# Canavanine <=> Vinylglycine + N-Hydroxyguanidine
KEGG reaction R13112

[Equation]
Canavanine <=> Vinylglycine + N-Hydroxyguanidine

[Compounds]
  Canavanine (C00308, C5H12N4O3)
  Vinylglycine (C22624, C4H7NO2)
  N-Hydroxyguanidine (C22626, CH5N3O)

[Enzymes]
  canavanine-gamma-lyase (EC 4.4.1.43)

[Comment]
  the first step of three-step reaction (see R13115, R13112+R13113+R13114)
